Thiamine diphosphate biosynthesis in Desulforamulus reducens (strain ATCC BAA-1160 / DSM 100696 / MI-1) (Desulfotomaculum reducens)

Class: Cofactor biosynthesis

Member: Phosphomethylpyrimidine synthase, gene thiC (Dred_2890), UniProt A4J8J1, EC 4.1.99.17
  5-amino-1-(5-phospho-beta-D-ribosyl)imidazole + S-adenosyl-L-methionine = 4-amino-2-methyl-5-(phosphooxymethyl)pyrimidine + CO + 5'-deoxyadenosine + formate + L-methionine + 3 H(+) [RHEA:24840]
  Cofactors: [4Fe-4S] cluster
  Evidence for the pathway: by sequence model
Member: Thiazole synthase, gene thiG (Dred_0073), UniProt A4J0M0, EC 2.8.1.10
  [ThiS sulfur-carrier protein]-C-terminal-Gly-aminoethanethioate + 2-iminoacetate + 1-deoxy-D-xylulose 5-phosphate = [ThiS sulfur-carrier protein]-C-terminal Gly-Gly + 2-[(2R,5Z)-2-carboxy-4-methylthiazol-5(2H)-ylidene]ethyl phosphate + 2 H2O + H(+) [RHEA:26297]
  Location: Cytoplasm
  Function: Catalyzes the rearrangement of 1-deoxy-D-xylulose 5-phosphate (DXP) to produce the thiazole phosphate moiety of thiamine. Sulfur is provided by the thiocarboxylate moiety of the carrier protein ThiS. In vitro, sulfur can be provided by H(2)S.
  Evidence for the pathway: by sequence model

Sub-pathway: 4-methyl-5-(2-phosphoethyl)-thiazole from 5-(2-hydroxyethyl)-4-methylthiazole
Step 1 of 1: Hydroxyethylthiazole kinase, gene thiM (Dred_0594), UniProt A4J233, EC 2.7.1.50
  5-(2-hydroxyethyl)-4-methylthiazole + ATP = 4-methyl-5-(2-phosphooxyethyl)-thiazole + ADP + H(+) [RHEA:24212]
  Cofactors: Mg(2+)
  Evidence for the pathway: by sequence model
